Fulvestrant (part 12 of 19)
Homo sapiens, Comparative Toxicogenomics Database, MeSH D000077267

- [bisphenol A co-treated with Fulvestrant] results in increased methylation of NCOR2 gene (PMID 31601247)
- Fulvestrant inhibits the reaction [arsenite results in decreased expression of NCOR2 mRNA] (PMID 31646340)
- Fulvestrant inhibits the reaction [Estradiol results in decreased expression of NCOR2 mRNA] (PMID 31646340)
- [bisphenol A co-treated with Fulvestrant] results in decreased methylation of NCR3LG1 gene (PMID 31601247)
- [bisphenol A co-treated with Fulvestrant] results in increased methylation of NDC1 gene (PMID 31601247)
- [bisphenol S co-treated with Fulvestrant] results in decreased methylation of NDC1 gene (PMID 31601247)
- [Fulvestrant co-treated with Sirolimus] results in decreased expression of NDC80 mRNA (PMID 19016759)
- [bisphenol A co-treated with Fulvestrant] results in decreased methylation of NDEL1 gene (PMID 31601247)
- [bisphenol A co-treated with Fulvestrant] results in decreased methylation of NDNF gene (PMID 31601247)
- [bisphenol A co-treated with Fulvestrant] results in decreased methylation of NDRG3 gene (PMID 31601247)
- [bisphenol F co-treated with Fulvestrant] results in increased methylation of NDST1 gene (PMID 31601247)
- [bisphenol A co-treated with Fulvestrant] results in decreased methylation of NDST4 gene (PMID 31601247)
- [bisphenol A co-treated with Fulvestrant] results in decreased methylation of NDUFA10 gene (PMID 31601247)
- [bisphenol F co-treated with Fulvestrant] results in decreased methylation of NDUFA10 gene (PMID 31601247)
- [bisphenol A co-treated with Fulvestrant] results in decreased methylation of NDUFS4 gene (PMID 31601247)
- [bisphenol S co-treated with Fulvestrant] results in increased methylation of NDUFV3 gene (PMID 31601247)
- [bisphenol A co-treated with Fulvestrant] results in increased methylation of NECAB1 gene (PMID 31601247)
- [bisphenol A co-treated with Fulvestrant] results in decreased methylation of NECAP1 gene (PMID 31601247)
- [bisphenol A co-treated with Fulvestrant] results in increased methylation of NEGR1 gene (PMID 31601247)
- [bisphenol A co-treated with Fulvestrant] results in decreased methylation of NEK10 gene (PMID 31601247)
- [bisphenol A co-treated with Fulvestrant] results in increased methylation of NEK11 gene (PMID 31601247)
- [Fulvestrant co-treated with Sirolimus] results in decreased expression of NEK2 mRNA (PMID 19016759)
- [bisphenol A co-treated with Fulvestrant] results in decreased methylation of NELFA gene (PMID 31601247)
- [bisphenol A co-treated with Fulvestrant] results in decreased methylation of NEMP1 gene (PMID 31601247)
- [bisphenol F co-treated with Fulvestrant] results in decreased methylation of NEMP1 gene (PMID 31601247)
- [bisphenol A co-treated with Fulvestrant] results in increased methylation of NES gene (PMID 31601247)
- [bisphenol A co-treated with Fulvestrant] results in increased methylation of NETO1 gene (PMID 31601247)
- [bisphenol S co-treated with Fulvestrant] results in decreased methylation of NEUROD4 gene (PMID 31601247)
- [bisphenol S co-treated with Fulvestrant] results in decreased methylation of NF1 gene (PMID 31601247)
- [bisphenol A co-treated with Fulvestrant] results in increased methylation of NFASC gene (PMID 31601247)
- [bisphenol A co-treated with Fulvestrant] results in increased methylation of NFATC1 gene (PMID 31601247)
- [bisphenol A co-treated with Fulvestrant] results in decreased methylation of NFATC2 gene (PMID 31601247)
- Fulvestrant inhibits the reaction [ginsenoside Rb1 results in increased localization of NFE2L2 protein] (PMID 19781563)
- [bisphenol A co-treated with Fulvestrant] results in decreased methylation of NFIB gene (PMID 31601247)
- [bisphenol A co-treated with Fulvestrant] results in increased methylation of NFIX gene (PMID 31601247)
- [bisphenol A co-treated with Fulvestrant] results in decreased methylation of NFKB1 gene (PMID 31601247)
- [bisphenol F co-treated with Fulvestrant] results in decreased methylation of NFKBIA gene (PMID 31601247)
- Fulvestrant inhibits the reaction [bisphenol A results in decreased expression of NFKBIA protein] (PMID 27522653)
- [bisphenol A co-treated with Fulvestrant] results in increased methylation of NFX1 gene (PMID 31601247)
- [bisphenol A co-treated with Fulvestrant] results in decreased methylation of NGEF gene (PMID 31601247)
- [bisphenol F co-treated with Fulvestrant] results in decreased methylation of NHEG1 gene (PMID 31601247)
- [bisphenol A co-treated with Fulvestrant] results in increased methylation of NHEJ1 gene (PMID 31601247)
- [bisphenol A co-treated with Fulvestrant] results in increased methylation of NHLH1 gene (PMID 31601247)
- [bisphenol S co-treated with Fulvestrant] results in increased methylation of NHSL1 gene (PMID 31601247)
- [bisphenol A co-treated with Fulvestrant] results in increased methylation of NHSL2 gene (PMID 31601247)
- [bisphenol A co-treated with Fulvestrant] results in increased methylation of NIBAN3 gene (PMID 31601247)
- [bisphenol A co-treated with Fulvestrant] results in decreased methylation of NID1 gene (PMID 31601247)
- [bisphenol A co-treated with Fulvestrant] results in increased methylation of NID2 gene (PMID 31601247)
- [bisphenol A co-treated with Fulvestrant] results in increased methylation of NINJ2 gene (PMID 31601247)
- [bisphenol S co-treated with Fulvestrant] results in increased methylation of NINL gene (PMID 31601247)
- [bisphenol F co-treated with Fulvestrant] results in increased methylation of NIPA2 gene (PMID 31601247)
- [bisphenol A co-treated with Fulvestrant] results in increased methylation of NKAPL gene (PMID 31601247)
- Fulvestrant inhibits the reaction [Estradiol results in increased expression of NKX3-1 mRNA] (PMID 17131305)
- [bisphenol F co-treated with Fulvestrant] results in decreased methylation of NLGN1 gene (PMID 31601247)
- [bisphenol S co-treated with Fulvestrant] results in increased methylation of NLGN1 gene (PMID 31601247)
- [bisphenol A co-treated with Fulvestrant] results in decreased methylation of NLGN2 gene (PMID 31601247)
- [bisphenol A co-treated with Fulvestrant] results in increased methylation of NLRC5 gene (PMID 31601247)
- Fulvestrant inhibits the reaction [bisphenol A results in increased expression of NLRP3 mRNA] (PMID 35439536)
- Fulvestrant inhibits the reaction [bisphenol A results in increased expression of NLRP3 protein] (PMID 35439536)
- [Fulvestrant co-treated with Sirolimus] results in decreased expression of NME1 mRNA (PMID 19016759)
- [bisphenol A co-treated with Fulvestrant] results in increased methylation of NMRAL1 gene (PMID 31601247)
- [bisphenol A co-treated with Fulvestrant] results in decreased methylation of NMRK2 gene (PMID 31601247)
- [bisphenol A co-treated with Fulvestrant] results in increased methylation of NOC3L gene (PMID 31601247)
- [bisphenol A co-treated with Fulvestrant] results in decreased methylation of NOL4 gene (PMID 31601247)
- [bisphenol A co-treated with Fulvestrant] results in increased methylation of NOS1 gene (PMID 31601247)
- [bisphenol S co-treated with Fulvestrant] results in decreased methylation of NOS2 gene (PMID 31601247)
- Fulvestrant inhibits the reaction [[Raloxifene Hydrochloride co-treated with 15-Hydroxy-11 alpha,9 alpha-(epoxymethano)prosta-5,13-dienoic Acid] results in increased expression of NOS2 protein] (PMID 28138957)
- [bisphenol A co-treated with Fulvestrant] results in decreased methylation of NOS3 gene (PMID 31601247)
- [Fulvestrant co-treated with MK-886] inhibits the reaction [Resveratrol results in increased expression of NOS3 mRNA] (PMID 21791144)
- Fulvestrant inhibits the reaction [amurensin G results in increased phosphorylation of NOS3 protein] (PMID 22982565)
- Fulvestrant inhibits the reaction [Dibutyl Phthalate results in increased phosphorylation of NOS3 protein] (PMID 36089060)
- Fulvestrant inhibits the reaction [puerarin results in increased phosphorylation of NOS3 protein] (PMID 21884717)
- Fulvestrant inhibits the reaction [[puerarin results in increased phosphorylation of NOS3 protein] which results in increased abundance of Nitric Oxide] (PMID 21884717)
- [bisphenol A co-treated with Fulvestrant] results in increased methylation of NOTCH1 gene (PMID 31601247)
- [bisphenol S co-treated with Fulvestrant] results in decreased methylation of NOTCH1 gene (PMID 31601247)
- [bisphenol A co-treated with Fulvestrant] results in increased methylation of NOTCH3 gene (PMID 31601247)
- [bisphenol A co-treated with Fulvestrant] results in decreased methylation of NOX1 gene (PMID 31601247)
- [bisphenol S co-treated with Fulvestrant] results in decreased methylation of NPAP1 gene (PMID 31601247)
- [bisphenol A co-treated with Fulvestrant] results in increased methylation of NPBWR1 gene (PMID 31601247)
- [bisphenol S co-treated with Fulvestrant] results in increased methylation of NPC2 gene (PMID 31601247)
- [bisphenol A co-treated with Fulvestrant] results in decreased methylation of NPHP1 gene (PMID 31601247)
- [bisphenol A co-treated with Fulvestrant] results in increased methylation of NPHP3-AS1 gene (PMID 31601247)
- [bisphenol A co-treated with Fulvestrant] results in decreased methylation of NPLOC4 gene (PMID 31601247)
- [bisphenol A co-treated with Fulvestrant] results in increased methylation of NPPB gene (PMID 31601247)
- Fulvestrant inhibits the reaction [bisphenol A results in increased expression of NPPC mRNA] (PMID 34831106)
- Fulvestrant inhibits the reaction [bisphenol F results in increased expression of NPPC mRNA] (PMID 34831106)
- Fulvestrant inhibits the reaction [bisphenol S results in increased expression of NPPC mRNA] (PMID 34831106)
- [bisphenol A co-treated with Fulvestrant] results in increased methylation of NPR3 gene (PMID 31601247)
- Fulvestrant inhibits the reaction [arsenite results in decreased expression of NR0B1 mRNA] (PMID 31646340)
- Fulvestrant inhibits the reaction [Cadmium results in decreased expression of NR0B1 mRNA] (PMID 31646340)
- arsenite inhibits the reaction [Fulvestrant results in decreased expression of NR0B2 mRNA] (PMID 31646340)
- Cadmium inhibits the reaction [Fulvestrant results in decreased expression of NR0B2 mRNA] (PMID 31646340)
- Estradiol inhibits the reaction [Fulvestrant results in decreased expression of NR0B2 mRNA] (PMID 31646340)
- Fulvestrant inhibits the reaction [arsenite results in decreased expression of NR0B2 mRNA] (PMID 31646340)
- Fulvestrant inhibits the reaction [Cadmium results in decreased expression of NR0B2 mRNA] (PMID 31646340)
- Fulvestrant inhibits the reaction [Estradiol results in decreased expression of NR0B2 mRNA] (PMID 31646340)
- Fulvestrant inhibits the reaction [pregna-4,17-diene-3,16-dione results in decreased activity of NR1H4 protein] (PMID 25257666)
- [bisphenol S co-treated with Fulvestrant] results in decreased methylation of NR1I2 gene (PMID 31601247)
- [bisphenol A co-treated with Fulvestrant] results in decreased methylation of NR2E1 gene (PMID 31601247)
- Estradiol inhibits the reaction [Fulvestrant results in increased expression of NR2F6 mRNA] (PMID 31646340)
- Fulvestrant inhibits the reaction [Estradiol results in increased expression of NR2F6 mRNA] (PMID 31646340)
- arsenite inhibits the reaction [Fulvestrant results in increased expression of NR3C1 mRNA] (PMID 31646340)
- Estradiol inhibits the reaction [Fulvestrant results in increased expression of NR3C1 mRNA] (PMID 31646340)
- [bisphenol A co-treated with Fulvestrant] results in increased methylation of NR3C2 gene (PMID 31601247)
- [bisphenol A co-treated with Fulvestrant] results in increased methylation of NR4A1 gene (PMID 31601247)
- [bisphenol A co-treated with Fulvestrant] results in decreased methylation of NR5A2 gene (PMID 31601247)
- [bisphenol S co-treated with Fulvestrant] results in decreased methylation of NR5A2 gene (PMID 31601247)
- [bisphenol A co-treated with Fulvestrant] results in decreased methylation of NRARP gene (PMID 31601247)
- [bisphenol F co-treated with Fulvestrant] results in increased methylation of NRCAM gene (PMID 31601247)
- [bisphenol A co-treated with Fulvestrant] results in decreased methylation of NREP gene (PMID 31601247)
- Fulvestrant inhibits the reaction [afimoxifene results in increased expression of NRF1 mRNA] (PMID 22105178)
- Fulvestrant inhibits the reaction [Estradiol results in increased expression of NRF1 mRNA] (PMID 22105178)
- Fulvestrant inhibits the reaction [Raloxifene Hydrochloride results in increased expression of NRF1 mRNA] (PMID 22105178)
- Fulvestrant inhibits the reaction [Resveratrol results in increased expression of NRF1 mRNA] (PMID 22105178)
- [bisphenol A co-treated with Fulvestrant] results in increased methylation of NRG1 gene (PMID 31601247)
- [bisphenol F co-treated with Fulvestrant] affects the methylation of NRG1 gene (PMID 31601247)
- [bisphenol A co-treated with Fulvestrant] results in increased methylation of NRG2 gene (PMID 31601247)
- [bisphenol F co-treated with Fulvestrant] results in increased methylation of NRIP1 gene (PMID 31601247)
- Fulvestrant inhibits the reaction [arsenite results in increased expression of NRIP1 mRNA] (PMID 31646340)
- Fulvestrant inhibits the reaction [Cadmium results in increased expression of NRIP1 mRNA] (PMID 31646340)
- Fulvestrant inhibits the reaction [Estradiol results in increased expression of NRIP1 mRNA] (PMID 31646340)
- [bisphenol A co-treated with Fulvestrant] results in decreased methylation of NRK gene (PMID 31601247)
- Cadmium inhibits the reaction [Fulvestrant results in decreased expression of NRP1 mRNA] (PMID 31646340)
- Fulvestrant inhibits the reaction [arsenite results in increased expression of NRP1 mRNA] (PMID 31646340)
- Fulvestrant inhibits the reaction [Estradiol results in increased expression of NRP1 mRNA] (PMID 31646340)
- [bisphenol F co-treated with Fulvestrant] results in decreased methylation of NRXN1 gene (PMID 31601247)
- [bisphenol S co-treated with Fulvestrant] results in decreased methylation of NRXN1 gene (PMID 31601247)
- [bisphenol A co-treated with Fulvestrant] results in decreased methylation of NRXN3 gene (PMID 31601247)
- [bisphenol S co-treated with Fulvestrant] results in increased methylation of NRXN3 gene (PMID 31601247)
- [bisphenol A co-treated with Fulvestrant] results in decreased methylation of NSMAF gene (PMID 31601247)
- [bisphenol A co-treated with Fulvestrant] results in increased methylation of NSMCE2 gene (PMID 31601247)
- [bisphenol A co-treated with Fulvestrant] results in increased methylation of NT5C1B gene (PMID 31601247)
- [bisphenol A co-treated with Fulvestrant] results in increased methylation of NTHL1 gene (PMID 31601247)
- [bisphenol A co-treated with Fulvestrant] results in decreased methylation of NTM gene (PMID 31601247)
- [bisphenol F co-treated with Fulvestrant] results in decreased methylation of NTM gene (PMID 31601247)
- [bisphenol A co-treated with Fulvestrant] results in decreased methylation of NTN1 gene (PMID 31601247)
- [bisphenol A co-treated with Fulvestrant] results in decreased methylation of NTN3 gene (PMID 31601247)
- [bisphenol A co-treated with Fulvestrant] affects the methylation of NTPCR gene (PMID 31601247)
- [bisphenol S co-treated with Fulvestrant] results in decreased methylation of NTPCR gene (PMID 31601247)
- [bisphenol S co-treated with Fulvestrant] results in increased methylation of NTRK3 gene (PMID 31601247)
- [bisphenol A co-treated with Fulvestrant] results in increased methylation of NUDT3 gene (PMID 31601247)
- [bisphenol A co-treated with Fulvestrant] results in decreased methylation of NUP153 gene (PMID 31601247)
- [bisphenol A co-treated with Fulvestrant] affects the methylation of NUP93 gene (PMID 31601247)
- [bisphenol A co-treated with Fulvestrant] results in increased methylation of NXF1 gene (PMID 31601247)
- [bisphenol A co-treated with Fulvestrant] affects the methylation of NXN gene (PMID 31601247)
- [bisphenol S co-treated with Fulvestrant] results in decreased methylation of NXN gene (PMID 31601247)
- [bisphenol A co-treated with Fulvestrant] results in increased methylation of NXPH2 gene (PMID 31601247)
- [bisphenol F co-treated with Fulvestrant] results in increased methylation of NYAP2 gene (PMID 31601247)
- [bisphenol A co-treated with Fulvestrant] results in decreased methylation of OAF gene (PMID 31601247)
- [bisphenol A co-treated with Fulvestrant] results in decreased methylation of OBI1 gene (PMID 31601247)
- [bisphenol A co-treated with Fulvestrant] results in increased methylation of OBI1-AS1 gene (PMID 31601247)
- [bisphenol S co-treated with Fulvestrant] results in increased methylation of OBI1-AS1 gene (PMID 31601247)
- [bisphenol F co-treated with Fulvestrant] results in increased methylation of OBP2A gene (PMID 31601247)
- [bisphenol A co-treated with Fulvestrant] results in increased methylation of OBSCN gene (PMID 31601247)
- [bisphenol A co-treated with Fulvestrant] affects the methylation of OCA2 gene (PMID 31601247)
- [bisphenol A co-treated with Fulvestrant] results in increased methylation of OCLN gene (PMID 31601247)
- Fulvestrant inhibits the reaction [2,3-bis(4-hydroxyphenyl)-propionitrile results in increased expression of OCLN mRNA] (PMID 19433574)
- Fulvestrant inhibits the reaction [2,3-bis(4-hydroxyphenyl)-propionitrile results in increased expression of OCLN protein] (PMID 19433574)
- Fulvestrant inhibits the reaction [estradiol 3-benzoate results in increased expression of OCLN mRNA] (PMID 19433574)
- Fulvestrant inhibits the reaction [estradiol 3-benzoate results in increased expression of OCLN protein] (PMID 19433574)
- [bisphenol A co-treated with Fulvestrant] results in increased methylation of ODF2L gene (PMID 31601247)
- [bisphenol A co-treated with Fulvestrant] results in increased methylation of OIT3 gene (PMID 31601247)
- Fulvestrant inhibits the reaction [bisphenol A results in increased expression of OLFM1 mRNA] (PMID 34831106)
- Fulvestrant inhibits the reaction [bisphenol F results in increased expression of OLFM1 mRNA] (PMID 34831106)
- Fulvestrant inhibits the reaction [bisphenol S results in increased expression of OLFM1 mRNA] (PMID 34831106)
- [bisphenol A co-treated with Fulvestrant] results in decreased methylation of OLFM3 gene (PMID 31601247)
- [bisphenol A co-treated with Fulvestrant] affects the methylation of OLFML2B gene (PMID 31601247)
- [bisphenol A co-treated with Fulvestrant] results in increased methylation of OPA1 gene (PMID 31601247)
- [bisphenol A co-treated with Fulvestrant] results in increased methylation of OPCML gene (PMID 31601247)
- [bisphenol S co-treated with Fulvestrant] results in increased methylation of OPCML gene (PMID 31601247)
- [bisphenol A co-treated with Fulvestrant] results in increased methylation of OPLAH gene (PMID 31601247)
- [bisphenol A co-treated with Fulvestrant] results in decreased methylation of OR10K1 gene (PMID 31601247)
- [bisphenol A co-treated with Fulvestrant] results in increased methylation of OR2AK2 gene (PMID 31601247)
- [bisphenol A co-treated with Fulvestrant] results in increased methylation of OR2C1 gene (PMID 31601247)
- [bisphenol A co-treated with Fulvestrant] results in decreased methylation of OR2D3 gene (PMID 31601247)
- [bisphenol A co-treated with Fulvestrant] affects the methylation of OR2L13 gene (PMID 31601247)
- [bisphenol F co-treated with Fulvestrant] results in decreased methylation of OR2L13 gene (PMID 31601247)
- [bisphenol F co-treated with Fulvestrant] results in decreased methylation of OR2M2 gene (PMID 31601247)
- [bisphenol A co-treated with Fulvestrant] results in increased methylation of OR2S2 gene (PMID 31601247)
- [bisphenol A co-treated with Fulvestrant] results in increased methylation of OR2T34 gene (PMID 31601247)
- [bisphenol F co-treated with Fulvestrant] results in increased methylation of OR2W1-AS1 gene (PMID 31601247)
- [bisphenol A co-treated with Fulvestrant] results in increased methylation of OR4K13 gene (PMID 31601247)
- [bisphenol F co-treated with Fulvestrant] results in decreased methylation of OR4S2 gene (PMID 31601247)
- [bisphenol A co-treated with Fulvestrant] results in decreased methylation of OR4X2 gene (PMID 31601247)
- [bisphenol F co-treated with Fulvestrant] results in decreased methylation of OR51A4 gene (PMID 31601247)
- [bisphenol A co-treated with Fulvestrant] results in increased methylation of OR51E2 gene (PMID 31601247)
- [bisphenol F co-treated with Fulvestrant] results in decreased methylation of OR52A1 gene (PMID 31601247)
- [bisphenol F co-treated with Fulvestrant] results in increased methylation of OR5AU1 gene (PMID 31601247)
- [bisphenol F co-treated with Fulvestrant] results in decreased methylation of OR5H6 gene (PMID 31601247)
- [bisphenol F co-treated with Fulvestrant] results in decreased methylation of OR5T2 gene (PMID 31601247)
- [bisphenol S co-treated with Fulvestrant] results in decreased methylation of OR5W2 gene (PMID 31601247)
- [bisphenol A co-treated with Fulvestrant] results in increased methylation of OR6B2 gene (PMID 31601247)
- [bisphenol F co-treated with Fulvestrant] results in decreased methylation of OR6M1 gene (PMID 31601247)
- [bisphenol A co-treated with Fulvestrant] results in decreased methylation of OR8K5 gene (PMID 31601247)
- [bisphenol A co-treated with Fulvestrant] results in decreased methylation of OR9A4 gene (PMID 31601247)
- [bisphenol A co-treated with Fulvestrant] results in increased methylation of ORAI1 gene (PMID 31601247)
- [bisphenol A co-treated with Fulvestrant] results in decreased methylation of OSBP2 gene (PMID 31601247)
- [bisphenol A co-treated with Fulvestrant] results in increased methylation of OSBPL1A gene (PMID 31601247)
- [bisphenol A co-treated with Fulvestrant] results in increased methylation of OSCP1 gene (PMID 31601247)
- [bisphenol S co-treated with Fulvestrant] results in decreased methylation of OSCP1 gene (PMID 31601247)
- [bisphenol A co-treated with Fulvestrant] results in increased methylation of OSGIN1 gene (PMID 31601247)
- [bisphenol A co-treated with Fulvestrant] results in increased methylation of OSTM1 gene (PMID 31601247)
- [bisphenol A co-treated with Fulvestrant] results in increased methylation of OTUD7A gene (PMID 31601247)
- [bisphenol A co-treated with Fulvestrant] results in decreased methylation of OTUD7B gene (PMID 31601247)
- [bisphenol A co-treated with Fulvestrant] results in decreased methylation of OTULIN gene (PMID 31601247)
- [bisphenol A co-treated with Fulvestrant] results in decreased methylation of OXNAD1 gene (PMID 31601247)
- [bisphenol A co-treated with Fulvestrant] results in increased methylation of P2RY2 gene (PMID 31601247)
- [bisphenol S co-treated with Fulvestrant] results in decreased methylation of P4HTM gene (PMID 31601247)
- [bisphenol A co-treated with Fulvestrant] results in decreased methylation of PA2G4 gene (PMID 31601247)
- [bisphenol F co-treated with Fulvestrant] results in increased methylation of PABPC1L gene (PMID 31601247)
- [bisphenol A co-treated with Fulvestrant] results in increased methylation of PABPC1P2 gene (PMID 31601247)
- [bisphenol A co-treated with Fulvestrant] results in decreased methylation of PABPC3 gene (PMID 31601247)
- [bisphenol S co-treated with Fulvestrant] results in decreased methylation of PACSIN1 gene (PMID 31601247)
- [bisphenol A co-treated with Fulvestrant] results in decreased methylation of PADI4 gene (PMID 31601247)
- [bisphenol A co-treated with Fulvestrant] results in increased methylation of PADI6 gene (PMID 31601247)
- [bisphenol A co-treated with Fulvestrant] results in increased methylation of PALLD gene (PMID 31601247)
- [bisphenol A co-treated with Fulvestrant] results in increased methylation of PALM gene (PMID 31601247)
- [bisphenol A co-treated with Fulvestrant] results in increased methylation of PALM2AKAP2 gene (PMID 31601247)
- [bisphenol S co-treated with Fulvestrant] results in increased methylation of PALM2AKAP2 gene (PMID 31601247)
- [bisphenol S co-treated with Fulvestrant] results in decreased methylation of PANTR1 gene (PMID 31601247)
- [bisphenol A co-treated with Fulvestrant] results in increased methylation of PAPSS2 gene (PMID 31601247)
- [bisphenol A co-treated with Fulvestrant] results in decreased methylation of PAQR5 gene (PMID 31601247)
- [bisphenol A co-treated with Fulvestrant] results in increased methylation of PARD3 gene (PMID 31601247)
- [bisphenol A co-treated with Fulvestrant] affects the methylation of PARD3B gene (PMID 31601247)
- [bisphenol A co-treated with Fulvestrant] results in decreased methylation of PARG gene (PMID 31601247)
- Fulvestrant inhibits the reaction [Estradiol results in increased cleavage of PARP1 protein] (PMID 21732360)
- Fulvestrant inhibits the reaction [Quercetin results in increased cleavage of PARP1 protein] (PMID 21732360)
- [bisphenol A co-treated with Fulvestrant] results in increased methylation of PARP14 gene (PMID 31601247)
- [bisphenol A co-treated with Fulvestrant] results in increased methylation of PARP15 gene (PMID 31601247)
- [bisphenol F co-treated with Fulvestrant] results in increased methylation of PARP15 gene (PMID 31601247)
- [bisphenol F co-treated with Fulvestrant] results in increased methylation of PARP16 gene (PMID 31601247)
- [bisphenol A co-treated with Fulvestrant] results in increased methylation of PARP2 gene (PMID 31601247)
- [bisphenol A co-treated with Fulvestrant] results in increased methylation of PARP8 gene (PMID 31601247)
- [bisphenol A co-treated with Fulvestrant] results in decreased methylation of PATJ gene (PMID 31601247)
- [bisphenol A co-treated with Fulvestrant] results in decreased methylation of PAX2 gene (PMID 31601247)
- [bisphenol A co-treated with Fulvestrant] results in increased methylation of PAX5 gene (PMID 31601247)
- [bisphenol A co-treated with Fulvestrant] results in increased methylation of PAXBP1-AS1 gene (PMID 31601247)
- [bisphenol A co-treated with Fulvestrant] results in increased methylation of PBX1 gene (PMID 31601247)
- [bisphenol S co-treated with Fulvestrant] results in decreased methylation of PBX1 gene (PMID 31601247)
- [bisphenol A co-treated with Fulvestrant] results in increased methylation of PBX3 gene (PMID 31601247)
- [bisphenol A co-treated with Fulvestrant] results in decreased methylation of PC gene (PMID 31601247)
- [bisphenol S co-treated with Fulvestrant] results in increased methylation of PC gene (PMID 31601247)
- [bisphenol A co-treated with Fulvestrant] results in decreased methylation of PCBD1 gene (PMID 31601247)
- [bisphenol A co-treated with Fulvestrant] results in decreased methylation of PCBP4 gene (PMID 31601247)
- [bisphenol A co-treated with Fulvestrant] affects the methylation of PCCA gene (PMID 31601247)
- [bisphenol F co-treated with Fulvestrant] results in decreased methylation of PCCA gene (PMID 31601247)
- [bisphenol F co-treated with Fulvestrant] results in decreased methylation of PCDH15 gene (PMID 31601247)
- [bisphenol F co-treated with Fulvestrant] results in increased methylation of PCDH18 gene (PMID 31601247)
- [bisphenol A co-treated with Fulvestrant] results in decreased methylation of PCDH7 gene (PMID 31601247)
- [bisphenol A co-treated with Fulvestrant] results in decreased methylation of PCDH8 gene (PMID 31601247)
- [bisphenol A co-treated with Fulvestrant] affects the methylation of PCDHA1 gene (PMID 31601247)
- [bisphenol S co-treated with Fulvestrant] results in decreased methylation of PCDHA1 gene (PMID 31601247)
- [bisphenol A co-treated with Fulvestrant] results in increased methylation of PCDHB7 gene (PMID 31601247)
- [bisphenol A co-treated with Fulvestrant] affects the methylation of PCDHGA1 gene (PMID 31601247)
- [bisphenol F co-treated with Fulvestrant] results in decreased methylation of PCDHGA1 gene (PMID 31601247)
- [bisphenol A co-treated with Fulvestrant] results in increased methylation of PCED1A gene (PMID 31601247)
- 2-(1H-indazol-4-yl)-6-(4-methanesulfonylpiperazin-1-ylmethyl)-4-morpholin-4-ylthieno(3,2-d)pyrimidine promotes the reaction [Fulvestrant inhibits the reaction [Estradiol results in increased expression of PCNA protein]] (PMID 33484789)
- 2-(1H-indazol-4-yl)-6-(4-methanesulfonylpiperazin-1-ylmethyl)-4-morpholin-4-ylthieno(3,2-d)pyrimidine promotes the reaction [Fulvestrant inhibits the reaction [N-(2,3-dichloro-4-hydroxyphenyl)-1-methylcyclohexanecarboxamide results in increased expression of PCNA protein]] (PMID 33484789)
- [bisphenol A co-treated with Fulvestrant] results in decreased methylation of PCNA gene (PMID 31601247)
- [Fulvestrant co-treated with 2-(1H-indazol-4-yl)-6-(4-methanesulfonylpiperazin-1-ylmethyl)-4-morpholin-4-ylthieno(3,2-d)pyrimidine] results in decreased expression of PCNA protein (PMID 33484789)
- [Fulvestrant co-treated with Sirolimus] results in decreased expression of PCNA mRNA (PMID 19016759)
- Fulvestrant inhibits the reaction [Estradiol results in increased expression of PCNA protein] (PMID 33484789)
- Fulvestrant inhibits the reaction [N-(2,3-dichloro-4-hydroxyphenyl)-1-methylcyclohexanecarboxamide results in increased expression of PCNA protein] (PMID 33484789)
- Fulvestrant promotes the reaction [2-(1H-indazol-4-yl)-6-(4-methanesulfonylpiperazin-1-ylmethyl)-4-morpholin-4-ylthieno(3,2-d)pyrimidine inhibits the reaction [N-(2,3-dichloro-4-hydroxyphenyl)-1-methylcyclohexanecarboxamide results in increased expression of PCNA protein]] (PMID 33484789)
- [bisphenol A co-treated with Fulvestrant] results in decreased methylation of PCNT gene (PMID 31601247)
